The Basigin (Basigin) Family (TC 8.A.23)

Transporter Classification Database family. Class 8: Accessory Factors Involved in Transport; subclass 8.A: Auxiliary transport proteins. Superfamily: Basigin-TREM2/PIGR Superfamily.

Basigin precursor protein of humans is also called CD147, 5F7, emmprin, leukocyte activation antigen, MP, (tumor-derived) collagenase stimulating factor, and extracellular matrix metalloproteinase inhibitor. It is a chaperone glycoprotein with an N-terminal leader peptide that is probably removed by proteolysis after secretion. It has a second TMS near its C-terminus. Additionally, it has two IGcan immunoglobulin-like cell adhesion domains (positions 20-110 and 220-310). The protein directs transporters such as MCT1, MCT2. MCT3 amd MCT4 but not MCT8 (2.A.1.13) to the plasma membrane and remains bound to them, being required for activity and for sensitivity to inhibition by organomercurials (Wilson et al., 2005; Halestrap 2013). It appears to regulate complex I activity and apoptosis in mitochondria by interacting with mitochondrial NDUFS6 (Luo et al. 2014). It has many homologues in vertebrate and invertebrate animals, and several of these have been functionaly characterized. The role of basigin in regulating many transporters has been reviewed (Muramatsu 2016). The basigin Ig-I domain mediates interactions with monocarboxylate transporters (MCTs, TC# 2.A.1.13) which are required for the transporter to reach the plasma membrane during biogenesis and also affects the activities of these transporters (Köpnick et al. 2021). Plasmodium yoelii erythrocyte binding like protein interacts with basigin, an erythrocyte surface protein (Yuguchi et al. 2021).

Basigin is the receptor for cyclophilins, S100A9, and platelet GPVI, while basigin-1 serves as the receptor for the rod-derived cone viability factor (Muramatsu 2015). As noted above, basigin tightly associates with monocarboxylate transporters, and is essential for their cell surface translocation and activities, but it also associates with other proteins including GLUT1, CD44, and CD98. The carbohydrate portion is recognized by lectins, such as galectin-3 and E-selectin. These molecular recognitions form the basis for the role of basigin in the transport of nutrients, migration of inflammatory leukocytes, and induction of matrix metalloproteinases. Basigin is important in vision, spermatogenesis, and other physiological phenomena, and plays roles in the pathogenesis of numerous diseases, including cancer. It is also the receptor for an invasive protein RH5, which is present in malaria parasites. Loss of Basigin expression in uterine cells leads to subfertility in female mice (Li et al. 2021). Full activation of thermogenesis in brown adipocytes requires Basigin action (Rupar et al. 2023). Basigin mediation of Plasmodium falciparum red blood cell invasion does not require its transmembrane domain or interaction with monocarboxylate transporter 1 (King et al. 2024). CD147/Basigin is involved in the development of malignant tumors and T-cell-mediated immunological disorders via glycolysis regulation (Kanekura 2023).

Contactin 2, a glycosylphosphatidylinositol-anchored neuronal membrane protein, and another transmembrane protein called contactin associated protein-like 2 (CNTNAP2 alias CASPR2) are together necessary to maintain voltage-gated potassium channels at the juxtaparanodal region. CNTN2 knockout mice were previously reported to suffer from spontaneous seizures and mutations in the CNTNAP2 gene have been described to cause myoclonic tremor and epilepsy in humans (Stogmann et al. 2013).

The rat liver C-BAT is a 110 kDa glycoprotein (GP110) of 519 amino acids. Its short C-terminus is in the cytoplasm, it spans the membrane once, and the majority of the protein is external. It contains the ATP-binding consensus site (residues 92-100) of GPAYSGRET and is an ecto-ATPase. Transfection of heterologous cells with the cDNA encoding this protein conferred both bile acid transport and ecto-ATPase activity to the recipient cells (Sippel et al. 1993; 1994). Taurocholate is pumped out of the cell. Transport (but not ATPase activity) appears to be stimulated by protein kinase C-mediated phosphorylation of the C-terminal domain. The ecto-ATPase activity of this protein does not appear to mediate transport although reduction in the cytoplasmic ATP concentration reduces the transport rate. Both ATP and the membrane potential have been implicated as energy sources for transport.

The topology of the rat liver C-BAT protein as a Type I membrane protein, the dissection of its transport activity from its ecto-ATPase activity, its homology to members of the carcinogenic antigen superfamily and its identification as a calcium-independent cell adhesin in the apical membrane of the hepatocyte all suggest that this protein does not alone function as a bile acid efflux pump (Suchy et al. 1997). The involvement of at least one other protein is suggested, and this other protein may be the primary bile acid export permease. GP110 may thus be an accessory protein, possibly an activator that is responsive to protein kinase (Halestrap 2013). CD147/Basigin Is involved in the development of malignant tumors and T-cell mediated immunological disorders via regulation of glycolysis (Kanekura 2023).

Neuroplastins are homologous to and function like basigins. Of these, both np65 and np55 induce neurite outgrowth, and both activate the FGF receptor and associated downstream signalling pathways. Np65 binds to and colocalises with GABA(A) receptor subtypes (TC # 1.A.9) and may play a role in anchoring them to specific synaptic and extrasynaptic sites. The neuroplastins have been shown to chaperone and support the monocarboxylate transporter MCT2 in transporting lactate across the neuronal plasma membrane. The neuroplastins are multifunctional adhesins that support neurite outgrowth, modulate long-term activity-dependent synaptic plasticity, regulate surface expression of GluR1 receptors, modulate GABA(A) receptor localisation, and play a key role in delivery of monocarboxylate energy substrates both to the synapse and to extrasynaptic sites (Beesley et al. 2014).

Viral entry into the host cell is the first step towards successful infection. Viral entry starts with virion attachment, and binding to receptors. Receptor binding viruses either directly release their genomes into the cell, or enter cells through endocytosis. For DNA viruses and a few RNA viruses, the endocytosed viruses is transported from cytoplasm into the nucleus followed by gene expression. The receptor for infection by white spot syndrome virus (WSSV) for kuruma shrimp, Marsupenaeus japonicus, is a member of the immunoglobulin superfamily (IgSF) with a transmembrane region, and is similar to the vertebrate polymeric immunoglobulin receptor (pIgR). MjpIgR was detected in all tissues tested, and its expression was induced by WSSV infection. Knockdown of MjpIgR, and blocking MjpIgR with its antibody inhibited WSSV infection, and overexpression facilitated the invasion. The extracellular domain of MjpIgR interacts with envelope protein VP24 of WSSV and the intracellular domain interacts with calmodulin (MjCaM). MjpIgR oligomerizes and is internalized by clathrin-dependent endocytosis (Niu et al. 2019).

CD4 is an integral membrane glycoprotein that plays an essential role in the immune response and serves multiple functions in responses to both external and internal stimuli. In T-cells, it functions primarily as a coreceptor for MHC class II molecule:peptide complex (Doyle and Strominger 2006). The antigens presented by class II peptides are derived from extracellular proteins while class I peptides are derived from cytosolic proteins. CD4 interacts simultaneously with the T-cell receptor (TCR) and the MHC class II presented by antigen-presenting cells (APCs) (Bernstein et al. 2006). In turn, it recruits the Src kinase LCK to the vicinity of the TCR-CD3 complex. LCK then initiates different intracellular signaling pathways by phosphorylating various substrates, ultimately leading to lymphokine production, motility, adhesion and activation of T-helper cells. In other cells such as macrophages or NK cells, it plays a role in differentiation/activation, cytokine expression and cell migration in a TCR/LCK-independent pathway (Zhen et al. 2014) while participating in the development of T-helper cells in the thymus and triggering the differentiation of monocytes into functional mature macrophages (Zhen et al. 2014). It is the primary receptor for human immunodeficiency virus-1 (HIV-1) (Crise et al. 1990, Sharma et al. 2005, Matthias et al. 2002). It is down-regulated by HIV-1 Vpu (Lindwasser et al. 2007) and acts as a receptor for human Herpes virus 7/HHV-7 (Lusso et al. 1994). CD4 and its co-receptor, CCR5, exist in the membrane in a fluid state that may be essential for membrane fusion between the viral envelop and the cell membrane (Matthias et al. 2002).

Ephrin-B1 is one of the critical components of the slit diaphragm of kidney glomerular podocytes. Ephrin-B1-associated molecules were studied (Fukusumi et al. 2021). Na+/H+ exchanger regulatory factor 2 (NHERF2), a scaffolding protein, is associated with ephrin-B1. NHERF2 was expressed in the apical area and the slit diaphragm, and it interacted with the nephrin-ephrin-B1 complex at the slit diaphragm. The nephrin-ephrin-B1-NHERF2 complex interacted with ezrin bound to F-actin. NHERF2 bound ephrin-B1 via its first postsynaptic density protein-95/disks large/zonula occludens-1 domain, and podocalyxin via its second postsynaptic density protein-95/disks large/zonula occludens-1 domain. Phosphorylation of nephrin and ephrin-B1, and dephosphorylation of NHERF2 and ezrin, disrupted the linkages of ephrin-B1-NHERF2 and NHERF2-ezrin (Fukusumi et al. 2021).

Interactions between the polysialylated neural cell adhesion molecule (TC# 8.A.23.1.49) and the transient receptor potential canonical channels TrpC1, 4, and 5 induce entry of Ca2+ into neurons (Amores-Bonet et al. 2022). NCAMs play roles in the developing and mature nervous systems. Amores-Bonet et al. 2022 showed that the transient receptor potential canonical (TRPC) ion channels TRPC1, -4, and -5 not only interact with the intracellular domains of the transmembrane isoforms NCAM140 and NCAM180, but also with the glycan polysialic acid (PSA) covalently attached to the NCAM protein backbone. NCAM antibody treatment leads to the opening of TRPC1, -4, and -5 hetero- or homomers at the plasma membrane and to the influx of Ca2+ into cultured cortical neurons and CHO cells expressing NCAM, PSA, and TRPC1 and -4 or TRPC1 and -5. NCAM-stimulated Ca2+ entry was blocked by the TRPC inhibitor Pico145 or the bacterial PSA homolog colominic acid. NCAM-stimulated Ca2+ influx was detectable neither in NCAM-deficient cortical neurons nor in TRPC1/4- or TRPC1/5-expressing CHO cells that express NCAM, but not PSA. NCAM-induced neurite outgrowth was reduced by TRPC inhibitors and a function-blocking TRPC1 antibody. A characteristic signaling feature was that extracellular signal-regulated kinase 1/2 phosphorylation was also reduced by TRPC inhibitors. This indicates that the interaction of NCAM with TRPC1, -4, and -5 contributes to the NCAM-stimulated and PSA-dependent Ca2+ entry into neurons, thereby influencing essential neural functions (Amores-Bonet et al. 2022).